Target: FBXO42
Organism: Homo sapiens
Identifier: Q6P3S6
Protein name: F-box only protein 42

Regulation collected from pathway and interaction resources:
1. AR (Androgen receptor) regulates transcription of FBXO42 [HTRIdb; PMID 20610535]
2. SMARCA4 (SWI/SNF-related matrix-associated actin-dependent regulator of chromatin subfamily A member 4) regulates transcription of FBXO42 [PAZAR; PMID 19505939]
3. Binding partners, no direction known: CUL1 [BioGRID, HINT; PMID 37528093, 21145461, 33961781]; GSK3A [HINT, IntAct; PMID 30824926, 33961781]; RBPJ [HINT, IntAct; PMID 33961781, 36129980, 25609649]; RHOB [InnateDB, SPIKE; PMID 19637314]

Intercellular roles and location: intracellular